Compound: Cycasin
KEGG compound C01418

[Properties]
Formula: C8H16N2O7
Exact mass: 252.0958
Mol weight: 252.22

[Reactions]
UDP-glucose + Methylazoxymethanol <=> UDP + Cycasin (R03547, EC 2.4.1.171)

[Classification]
Phytochemical compounds > Amino acid related compounds > Cyanogenic glucosides > Others
Natural toxins > Phytotoxins > Glycosides > Cyanogenic glycosides
Glycosides > O-glycosides > Cyanogenic glycosides

[Cross-references]
CAS: 14901-08-7
PubChem: 4605
ChEBI: 17074
KNApSAcK: C00001535
J-GLOBAL: J3.130E
